SIRT1 (Homo sapiens): relations recorded in PhosphoSitePlus

SIRT1 has its phosphorylation controlled by AURKA [PMID 22728651, 24959379, 30517871]; CAMKK2 [PMID 15302935, 16964243, 17081983, 17924679, 18187866, 18669648 and 46 more]; CDK1 [PMID 19107194, 19690332, 20027304, 21659604, 24011073, 28756945 and 1 more]; CDK9 [PMID 15302935, 16964243, 17081983, 17924679, 18187866, 18669648 and 41 more]; CSNK2A1 [PMID 19236849]; HIPK2 [PMID 15302935, 19107194, 19236849, 19413330, 19664995, 19690332 and 16 more]; JAK1 [PMID 29789426]; MAPK8 [PMID 15302935, 16964243, 17081983, 17924679, 18187866, 18669648 and 49 more]; PRKAA1 [PMID 22728651, 24959379, 30517871]; PRKAA2 [PMID 22728651, 24959379, 30517871]; STK11 [PMID 21712546, 22496350, 25159151, 34216621].